Alanine and aspartate metabolism in Chlamydomonas reinhardtii
Subsystem of Chang2011_MetabolicNetworkReconstruction_ChlamydomonasReinhardtii (BioModels MODEL1106200000), a genome-scale metabolic model of Chlamydomonas reinhardtii. It holds 20 reactions and 28 genes.

1. alanine aminotransferase, mitochondrial (AAT)
   2-Oxoglutarate + L-Alanine <-> L-Glutamate + Pyruvate  (mitochondria)
   Genes: CRv4_Au5.s10.g680.t1 or CRv4_Au5.s6.g13094.t1

2. aspartate aminotransferase, mitochondrial (ASPATm)
   2-Oxoglutarate + L-Aspartate <-> L-Glutamate + Oxaloacetate  (mitochondria)
   Genes: CRv4_Au5.s2.g8757.t1 or CRv4_Au5.s2.g9246.t1 or CRv4_Au5.s6.g12556.t1

3. pyruvate dehydrogenase (lipoamide), mitochondrial irreversible (PDHam1mi), EC 1.2.4.1, 2.2.1.6, 4.1.1.1
   H+ + Pyruvate + Thiamine diphosphate -> 2-(alpha-Hydroxyethyl)thiamine diphosphate + CO2  (mitochondria)
   Genes: (CRv4_Au5.s1.g2234.t1 and CRv4_Au5.s7.g14191.t1) or (CRv4_Au5.s1.g2234.t1 and CRv4_Au5.s3.g10466.t1) or (CRv4_Au5.s23.g9893.t1 and CRv4_Au5.s29.g10106.t1)

4. Pyruvate dehydrogenase (lipoamide), mitochondrial irreversible (PDHam2mi), EC 1.2.4.1
   2-(alpha-Hydroxyethyl)thiamine diphosphate + Lipoamide -> S-Acetyldihydrolipoamide + Thiamine diphosphate  (mitochondria)
   Genes: (CRv4_Au5.s1.g2234.t1 and CRv4_Au5.s7.g14191.t1) or (CRv4_Au5.s1.g2234.t1 and CRv4_Au5.s3.g10466.t1) or (CRv4_Au5.s23.g9893.t1 and CRv4_Au5.s29.g10106.t1)

5. pyruvate dehydrogenase (dihydrolipoamide acetyltransferase) (PDHe2r), EC 2.3.1.12, 2.3.1.168
   S-Acetyldihydrolipoamide + CoA <-> Acetyl-CoA + Dihydrolipoamide  (mitochondria)
   Genes: CRv4_Au5.s6.g12446.t1 or CRv4_Au5.s29.g10094.t1

6. alanine---tRNA ligase (ALATL), EC 6.1.1.7
   L-Alanine + ATP + tRNA(Ala) -> L-Alanyl-tRNA(Ala) + AMP + Diphosphate  (mitochondria)
   Genes: CRv4_Au5.s2.g9662.t1 or CRv4_Au5.s8.g14840.t1

7. asparagine---tRNA ligase (ASNTL)
   L-Asparagine + ATP + tRNA(Asn) -> AMP + L-Asparaginyl-tRNA(Asn) + Diphosphate  (mitochondria)
   Genes: CRv4_Au5.s3.g11020.t1

8. L-aspartate oxidase (ASPO)
   L-Aspartate + H2O + O2 -> Hydrogen peroxide + Ammonium + Oxaloacetate  (cytosol)
   Genes: CRv4_Au5.s12.g3633.t1

9. Pyruvate carboxylase (PCr)
   ATP + Bicarbonate + Pyruvate <-> ADP + H+ + Oxaloacetate + Phosphate  (cytosol)
   Genes: CRv4_Au5.s6.g12571.t1

10. L-aspartate oxidase, mitochondria (ASPOm), EC 1.4.3.16, 1.4.3.2
   L-Aspartate + H2O + O2 -> Hydrogen peroxide + Ammonium + Oxaloacetate  (mitochondria)
   Genes: CRv4_Au5.s12.g3633.t1

11. aspartate---tRNA ligase (ASPTL)
   L-Aspartate + ATP + tRNA(Asp) -> AMP + L-Aspartyl-tRNA(Asp) + Diphosphate  (mitochondria)
   Genes: CRv4_Au5.s2.g9327.t1 or CRv4_Au5.s6.g12982.t1

12. alanine---glyoxylate aminotransferase (AGAT)
   L-Alanine + Glyoxylate -> Glycine + Pyruvate  (mitochondria)
   Genes: CRv4_Au5.s3.g10803.t1

13. alanine---glyoxylate aminotransferase, glyoxysome (AGATx)
   L-Alanine + Glyoxylate -> Glycine + Pyruvate  (glyoxysome)
   Genes: CRv4_Au5.s3.g10803.t1

14. aspartate aminotransferase, chloroplast (ASPATh), EC 2.6.1.1
   2-Oxoglutarate + L-Aspartate <-> L-Glutamate + Oxaloacetate  (chloroplast)
   Genes: CRv4_Au5.s2.g8757.t1 or CRv4_Au5.s2.g9246.t1

15. asparagine synthase (glutamine-hydrolysing) (ASPS)
   L-Aspartate + ATP + L-Glutamine + H2O -> AMP + L-Asparagine + L-Glutamate + H+ + Diphosphate  (cytosol)
   Genes: CRv4_Au5.s1.g1056.t1 or CRv4_Au5.s7.g13855.t1

16. asparaginase (ASPSE), EC 3.5.1.1, 3.5.1.38, 3.5.5.4
   L-Asparagine + H+ + H2O -> L-Aspartate + Ammonium  (glyoxysome)
   Genes: CRv4_Au5.s13.g4589.t1 or CRv4_Au5.s8.g15168.t1

17. pyruvate dehydrogenase (acetyl-transferring) (PDHam1hi), EC 1.2.4.1, 2.2.1.6, 4.1.1.1
   H+ + Pyruvate + Thiamine diphosphate -> 2-(alpha-Hydroxyethyl)thiamine diphosphate + CO2  (chloroplast)
   Genes: (CRv4_Au5.s2.g8797.t1 and CRv4_Au5.s3.g11028.t1) or (CRv4_Au5.s23.g9893.t1 and CRv4_Au5.s29.g10106.t1)

18. Pyruvate dehydrogenase (lipoamide), chloroplast irreversible (PDHam2hi), EC 1.2.4.1
   2-(alpha-Hydroxyethyl)thiamine diphosphate + Lipoamide -> S-Acetyldihydrolipoamide + Thiamine diphosphate  (chloroplast)
   Genes: (CRv4_Au5.s2.g8797.t1 and CRv4_Au5.s3.g11028.t1) or (CRv4_Au5.s23.g9893.t1 and CRv4_Au5.s29.g10106.t1)

19. pyruvate dehydrogenase (dihydrolipoamide acetyltransferase), chloroplast (PDHe2hr), EC 2.3.1.12, 2.3.1.168
   S-Acetyldihydrolipoamide + CoA <-> Acetyl-CoA + Dihydrolipoamide  (chloroplast)
   Genes: CRv4_Au5.s3.g10333.t1

20. dihydrolipoamide dehydrogenase (E3), chloroplast (PDHe3hr), EC 1.8.1, 1.8.1.4
   Dihydrolipoamide + NAD+ <-> H+ + Lipoamide + NADH  (chloroplast)
   Genes: CRv4_Au5.s1.g1301.t1